Data on one enzyme class from the literature (BRENDA) (part 2 of 3)

Expression:
- up-regulated (in rats fed a high-fat diet, palmitoyl-protein thioesterase PPT1 is upregulated. In a Sertoli-cell line cultured in a high-fat supplemented medium, PPT1 abundance Is accompanied by increases in the endocytic vesicle-associated protein, clathrin, and decreases in the tight junctional proteins, ZO-1 and occludin); Rattus norvegicus [Liu 2014]

Localisation:
- colocalization of the enzyme with the synaptic membrane marker is enhanced after epileptic seizures; Rattus norvegicus [Suopanki 2002]
- not in lysosomes of mouse brain or neurons; Mus musculus [Lehtovirta 2001]
- axon (preferably targeted to in mature neurons); Mus musculus [Ahtiainen 2003]
- cytosol; Bos taurus, Homo sapiens [Camp 1995, Hirano 2009]
- cytosol (isoforms APT1 and APT2); Homo sapiens [Spinelli 2018]
- endoplasmic reticulum; Homo sapiens [Segal-Salto 2016]
- endoplasmic reticulum (in contrast to the wild type enzyme, the mutant polypeptides are retained in the endoplasmic reticulum, most probably due to the misfolding of the mutant polypeptide); Homo sapiens [Hellsten 1996]
- Golgi apparatus; Homo sapiens [Segal-Salto 2016]
- intracellular (the most common mutation results in intracellular accumulation of the enzyme polypeptide and undetectable activity in the brain); Homo sapiens [Vesa 1995]
- lysosome; Homo sapiens, Schizosaccharomyces pombe, Rattus norvegicus, Drosophila melanogaster, Mus musculus [Cho 1998, Hellsten 1996, Lu 1996, Lu 2002, Lukacs 2003, Cho 2004, Suopanki 1999b, Bellizzi 2000, Bannan 2008, Chu-LaGraff 2010, Shyng 2017, Meyer 2017, Dearborn 2016, Segal-Salto 2016]
- lysosome (PPT1 and PPT2); Homo sapiens [Calero 2003]
- lysosome (enzyme is recognized by the mannose 6-phosphate receptor and routed to the lysosome); Homo sapiens [Lehtovirta 2001]
- lysosome (infantile neuronal ceroid lipofuscinosis is a lysosomal storage disease); Homo sapiens [Verkruyse 1996]
- lysosome (isoform PPT1); Homo sapiens [Spinelli 2018]
- lysosome (the glycoslated enzyme is recognized by the mannose 6-phosphate receptor and routed to the lysosome); Homo sapiens [Das 2001]
- synapse (cortical, in synaptic junctions of epileptic rats, nearly not in non-epileptic ones); Rattus norvegicus [Suopanki 2002]
- synaptic vesicle; Mus musculus, Rattus norvegicus, Homo sapiens [Lehtovirta 2001, Ahtiainen 2003, Suopanki 2002, Kim 2008]
- synaptosome; Mus musculus, Homo sapiens [Lehtovirta 2001, Ahtiainen 2003, Kim 2008]

Source tissue:
- Garland cell; Drosophila sp. (in: flies) [Saja 2010]
- Ppt1/Cln1-deficient cells; Mus musculus [Tardy 2009]
- activity is increased during neuronal maturation; Mus musculus [Ahtiainen 2003]
- lymphoblasts from patients with infantile neuronal ceroid lipofuscinosis, deficient of PPT1; Homo sapiens [Lu 2010]
- the enzyme expression is strictly developmentally regulated in brain and eyes but not in spleen; Rattus norvegicus [Suopanki 1999a]
- the most common mutation results in intracellular accumulationof the enzyme polypeptide and undetectable activity in the brain; Homo sapiens [Vesa 1995]
- B-lymphoblastoid cell line (transformed by Epstein-Barr virus); Homo sapiens [Lu 2002]
- blood; Homo sapiens [Lukacs 2003]
- brain; Homo sapiens, Bos taurus, Rattus norvegicus, Mus musculus [Schriner 1996, Camp 1995, Camp 1993, Slea 1996, Lu 2002, Lehtovirta 2001, Waliany 2000, Suopanki 1999a, Suopanki 2002, Dearborn 2016]
- brain (expression of enzyme is developmentally regulated, with increasing expression during maturation of the CNS, reaching the maximum in young adulthood); Rattus norvegicus [Suopanki 1999b]
- brain (postmortem from patient with infantile neuronal ceroid lipofuscinosis (INCL) caused by PPT1 deficiency); Homo sapiens [Kim 2008]
- Caco-2 cell (exclusively localized to the basolateral side of the polarized cells); Homo sapiens [Lehtovirta 2001]
- cerebellar granule cell (neuron); Mus musculus [Meyer 2017]
- cerebellum; Rattus norvegicus [Suopanki 1999a]
- cerebellum (PPT1-/- cerebella appear smaller than aged matched wild-type littermates); Mus musculus [Macauley 2009]
- cerebrum; Rattus norvegicus [Suopanki 1999a, Suopanki 1999b]
- embryo; Mus musculus, Rattus norvegicus [Ahtiainen 2003, Suopanki 1999b]
- epithelium; Homo sapiens [Lehtovirta 2001]
- epithelium (retinal); Mus musculus [Ahtiainen 2003]
- eye; Mus musculus, Rattus norvegicus, Drosophila sp. (in: flies) [Ahtiainen 2003, Suopanki 1999a, Suopanki 1999b, Saja 2010]
- fibroblast (normal fibroblasts and infantile neuronal ceroid lipofuscinosis fibroblasts, deficient of PPT1); Homo sapiens [Tardy 2009]
- heart; Homo sapiens, Mus musculus [Schriner 1996, Dearborn 2016]
- HEK-293 cell; Homo sapiens [Cho 1998]
- Hep-G2 cell; Homo sapiens [Cho 1998]
- hippocampus; Rattus norvegicus [Suopanki 2002]
- LAN5 cell; Homo sapiens [Cho 1998]
- larva; Drosophila sp. (in: flies), Drosophila melanogaster [Saja 2010, Aby 2014]
- leukocyte; Homo sapiens [Lukacs 2003]
- liver; Mus musculus [Dearborn 2016]
- liver (enzyme expression slowly decreases during maturation); Rattus norvegicus [Suopanki 1999b]
- lung; Homo sapiens [Schriner 1996]
- lymphocyte; Homo sapiens [Takano 2008]
- neuroblastoma cell; Homo sapiens [Scifo 2015]
- neuroepithelium; Rattus norvegicus [Suopanki 1999b]
- neuron; Mus musculus, Homo sapiens, Rattus norvegicus [Lehtovirta 2001, Suopanki 1999a, Suopanki 1999b]
- neuron (hippocampal, retinal, and cortical neurons); Mus musculus [Ahtiainen 2003]
- neuron (pyramidal); Rattus norvegicus [Suopanki 2002]
- neuronal cell line (primary cortical neuron culture from tissue of PPT1 knockout mice that mimic infantile neuronal ceroid lipofuscinosis); Mus musculus [Kim 2008]
- oligodendroglioma cell; Homo sapiens [Cho 1998]
- renal cortex; Mus musculus [Dearborn 2016]
- renal medulla; Mus musculus [Dearborn 2016]
- retina; Mus musculus, Rattus norvegicus [Ahtiainen 2003, Suopanki 1999a]
- saliva; Homo sapiens [Kohan 2005]
- Sertoli cell; Rattus norvegicus [Liu 2014]
- SH-SY5Y cell; Homo sapiens [Scifo 2015]
- skin fibroblast; Homo sapiens [Cho 1998]
- skin fibroblast (very low or no activity); Homo sapiens [Lukacs 2003]
- spleen; Rattus norvegicus [Suopanki 1999a, Suopanki 1999b]
- testis; Rattus norvegicus [Liu 2014]

Post-translational modification:
- glycoprotein; Homo sapiens, Rattus norvegicus [Das 2001, Suopanki 2002]
- glycoprotein (N-glycosylation at Asn232, Asn197, and Asn212, essential for activity); Homo sapiens [Bellizzi 2000]
- glycoprotein (N-glycosylation of N197 and N232, but not N212, is essential for enzyme activity and intracellular transport. Deglycosylation of overexpressed PPT1 produced in neurons and fibroblasts demonstrates differentially modified PPT1 in different cell types); Homo sapiens [Lyly 2007]
- glycoprotein (heterogenous glycosylation is the major cause of multiple bands observed in SDS-PAGE); Homo sapiens [Hellsten 1996]
- glycoprotein (mannose-6-phosphorylated glycoprotein); Rattus norvegicus [Slea 1996]
- glycoprotein (the enzyme is N-glycosylated at residues 197, 212, and 232); Homo sapiens [Scifo 2015]
- glycoprotein (three potential asparagine-linked glycosylation sites are found near the carboxyl terminus of the protein at positions 199, 214, and 234. Glycosylation of the amino acid 234 demonstrated experimentally); Homo sapiens [Schriner 1996]
- palmitoylation (the enzyme is palmitoylated at Cys-6 by DHHC3 and DHHC7); Homo sapiens [Segal-Salto 2016]
- proteolytic modification (enzyme contains 2 putative cleavage sites for the kex-related endopeptidase Krp1p, the precursor is proteolytically processed to form distinct Ppt1p and Dolpp1p domains, Arg354 is crucial for the processing); Schizosaccharomyces pombe [Cho 2004]

Variants:
- naturally occurring mutations delPhe84 and insCys45, mutation is associated with the late onset form of infantile neuronal ceroid lipofuscinosis, the mutant enzymes shows severely altered intracellular localization in transfected cells and are targeted to the endoplasmic reticulum, about 10fold reduced activity; Homo sapiens [Salonen 2001]
- residues involved in ligand binding differ between PPT1 and PPT2, exchange by site-directed mutagenesis and functional analysis, overview; Homo sapiens [Calero 2003]
- several naturally occurring mutations of alleles 1 and 2 from enzyme deficient patients shows reduced activity compred with the wild-type, overview; Homo sapiens [Das 2001]
- A179T (loss-of-function allele); Drosophila melanogaster [Saja 2010]
- A179T (loss-of-function allele, although endocytosis and endo-lysosomal trafficking does occur in Ppt1 mutant garland cells, there is a reduced level of uptake and a decreased rate of trafficking to the lysosomes); Drosophila sp. (in: flies) [Saja 2010]
- A179T (loss-of-function mutant, shows an increased frequency of mini excitatory junctional potentials, defects in vesicle cycling during and following repetitive stimulation, and a decreased rate of fluorescent endocytic tracer FM1-43 endocytosis); Drosophila melanogaster [Aby 2014]
- C6S (the activity of the non-palmitoylatable mutant significantly surpasses that of the wild type enzyme by more than 42% in the cell lysate and 25% in the cell medium); Homo sapiens [Segal-Salto 2016]
- D233N (site-directed mutagenesis, inactive mutant); Homo sapiens [Bellizzi 2000]
- D79G (naturally occurring mutation, recombinant enzyme shows 32.8% of the wild-type activity, mutation is associated with the juvenile form of neuronal ceroid lipofuscinosis, no binding of mannose 6-phosphate receptor); Homo sapiens [Das 2001]
- D79G (site-directed mutagenesis, highly reduced activity); Homo sapiens [Bellizzi 2000]
- E184K (naturally occurring mutation, recombinant enzyme is nearly inactive showing an activity below 2% of the wild-type activity, mutation is associated with the infantile form of neuronal ceroid lipofuscinosis, no binding of mannose 6-phosphate receptor); Homo sapiens [Das 2001]
- F84del (natural deletion mutation in gene ppt1, leading to enzyme deficiency and infantile progressive neurological defects); Homo sapiens [Waliany 2000]
- G118D (natural mutation in gene ppt1, leading to enzyme deficiency and infantile progressive neurological defects); Homo sapiens [Waliany 2000]
- G250V (naturally occurring mutation, recombinant enzyme shows 5.9% of the wild-type activity, mutation is associated with the juvenile form of neuronal ceroid lipofuscinosis, no binding of mannose 6-phosphate receptor); Homo sapiens [Das 2001]
- G42E (naturally occurring mutation, recombinant enzyme is nearly inactive showing an activity below 2% of the wild-type activity, mutation is associated with the infantile form of neuronal ceroid lipofuscinosis, no binding of mannose 6-phosphate receptor); Homo sapiens [Das 2001]
- H289A (site-directed mutagenesis, inactive mutant); Homo sapiens [Bellizzi 2000]
- H39Q (naturally occurring mutation, recombinant enzyme is nearly inactive showing an activity below 2% of the wild-type activity, mutation is associated with the infantile form of neuronal ceroid lipofuscinosis, no binding of mannose 6-phosphate receptor); Homo sapiens [Das 2001]
- L219Q (naturally occurring mutation, mutation is associated with the late onset form of infantile neuronal ceroid lipofuscinosis, the mutant enzymes shows minor altered intracellular localization in transfected cells and are localized in the presynaptic space and neuronal shaft, about 10fold reduced activity); Homo sapiens [Salonen 2001]
- N197Q (site-directed mutagenesis, mutation of a glycosylation site, slightly reduced activity); Homo sapiens [Bellizzi 2000]
- N197Q/N212Q (site-directed mutagenesis, mutation of glycosylation sites, slightly reduced activity, mutant shows 10% of the wild-type expression level); Homo sapiens [Bellizzi 2000]
- N197Q/N212Q/N232Q (site-directed mutagenesis, mutation of all glycosylation sites, inactive mutant); Homo sapiens [Bellizzi 2000]
- N197Q/N232Q (site-directed mutagenesis, mutation of glycosylation sites, reduced activity); Homo sapiens [Bellizzi 2000]
- N212Q (site-directed mutagenesis, mutation of a glycosylation site, slightly reduced activity); Homo sapiens [Bellizzi 2000]
- N212Q/N232Q (site-directed mutagenesis, mutation of glycosylation sites, highly reduced activity); Homo sapiens [Bellizzi 2000]
- N232Q (site-directed mutagenesis, mutation of a glycosylation site, slightly reduced activity); Homo sapiens [Bellizzi 2000]
- Q177E (natural missense mutation in gene ppt1, leading to enzyme deficiency and progressive neurological defects, late-infantile phenotype); Homo sapiens [Waliany 2000]
- Q177E (naturally occurring mutation, recombinant enzyme shows 7.3% of the wild-type activity, mutation is associated with the late infantile form of neuronal ceroid lipofuscinosis, no binding of mannose 6-phosphate receptor); Homo sapiens [Das 2001]
- Q291X (natural mutation in gene ppt1, leading to enzyme deficiency and infantile progressive neurological defects); Homo sapiens [Waliany 2000]
- R122W (naturally occurring mutation, recombinant enzyme is nearly inactive showing an activity below 2% of the wild-type activity, mutation is associated with the infantile form of neuronal ceroid lipofuscinosis, no binding of mannose 6-phosphate receptor, accumulation of the recombinant mutant enzyme in the endoplamic reticulum due to decreased degradation turnover); Homo sapiens [Das 2001]
- R164X (natural mutation in gene ppt1, leading to enzyme deficiency and infantile progressive neurological defects); Homo sapiens [Waliany 2000]
- S115A (site-directed mutagenesis, inactive mutant); Homo sapiens [Bellizzi 2000]
- S119A (part of the catalytic triad, no activity); Homo sapiens [Hirano 2009]
- S199A (mutation shows 1-5% of normal activity); Homo sapiens [Lyly 2007]
- S199A/S214A (mutant enzyme with very low enzyme activity); Homo sapiens [Lyly 2007]
- S214A (mutant shows 31% of normal activity); Homo sapiens [Lyly 2007]
- S234A (mutation shows 1-5% of normal activity. Partial localization to lysosomes, although a major proportion is retained in the endoplasmic reticulum); Homo sapiens [Lyly 2007]
- S77F (loss-of-function allele); Drosophila melanogaster [Saja 2010]
- S77F (loss-of-function allele, although endocytosis and endo-lysosomal trafficking does occur in Ppt1 mutant garland cells, there is a reduced level of uptake and a decreased rate of trafficking to the lysosomes); Drosophila sp. (in: flies) [Saja 2010]
- S77F (loss-of-function mutant, shows an increased frequency of mini excitatory junctional potentials, defects in vesicle cycling during and following repetitive stimulation, and a decreased rate of fluorescent endocytic tracer FM1-43 endocytosis); Drosophila melanogaster [Aby 2014]
- T75P (natural mutation in gene ppt1, leading to enzyme deficiency and infantile progressive neurological defects); Homo sapiens [Waliany 2000]
- T75P (naturally occurring mutation, mutation is associated with the late onset form of infantile neuronal ceroid lipofuscinosis, the mutant enzymes shows minor altered intracellular localization in transfected cells and are localized in the presynaptic space and neuronal shaft, about 10fold reduced activity); Homo sapiens [Salonen 2001]
- T75P (naturally occurring mutation, recombinant enzyme shows 6.8% of the wild-type activity, mutation is associated with the juvenile form of neuronal ceroid lipofuscinosis, no binding of mannose 6-phosphate receptor); Homo sapiens [Das 2001]
- T75P (site-directed mutagenesis, highly reduced activity); Homo sapiens [Bellizzi 2000]
- V181M (natural mutation in gene ppt1, leading to enzyme deficiency and infantile progressive neurological defects); Homo sapiens [Waliany 2000]
- V181M (naturally occurring mutation, recombinant enzyme is nearly inactive showing an activity below 2% of the wild-type activity, mutation is associated with the infantile form of neuronal ceroid lipofuscinosis, no binding of mannose 6-phosphate receptor); Homo sapiens [Das 2001]
- Y109D (naturally occurring mutation, recombinant enzyme is nearly inactive showing an activity below 2% of the wild-type activity, mutation is associated with an unclassified form of neuronal ceroid lipofuscinosis); Homo sapiens [Das 2001]
- Y247H (naturally occurring mutation, recombinant enzyme is nearly inactive showing an activity below 2% of the wild-type activity, mutation is associated with an unclassified form of neuronal ceroid lipofuscinosis); Homo sapiens [Das 2001]

Subunits:
- PPT1 forms oligomers; Homo sapiens [Lyly 2007]
- x * 25000, SDS-PAGE (52000 for GST-fusion protein); Homo sapiens [Hirano 2009]
- x * 31000, processed enzyme, SDS-PAGE, x * 101000, unprocessed enzyme, SDS-PAGE; Schizosaccharomyces pombe [Cho 2004]
- x * 32000, SDS-PAGE; Homo sapiens [Scifo 2015]
- x * 35000, SDS-PAGE; Homo sapiens [Shyng 2017, Segal-Salto 2016]
- x * 35000-37000, SDS-PAGE; Rattus norvegicus [Suopanki 2002]
- x * 37000, SDS-PAGE; Mus musculus [Lehtovirta 2001]
- monomer (1 * 37000, SDS-PAGE); Bos taurus [Camp 1993]

Molecular weight:
- 101000 Da (x * 31000, processed enzyme, SDS-PAGE, x * 101000, unprocessed enzyme, SDS-PAGE); Schizosaccharomyces pombe [Cho 2004]
- 25000 Da (x * 25000, SDS-PAGE (52000 for GST-fusion protein)); Homo sapiens [Hirano 2009]
- 31000 Da (x * 31000, processed enzyme, SDS-PAGE, x * 101000, unprocessed enzyme, SDS-PAGE); Schizosaccharomyces pombe [Cho 2004]
- 37000 Da (gel filtration); Bos taurus [Camp 1993]
- 37000 Da (x * 37000, SDS-PAGE); Mus musculus [Lehtovirta 2001]

pH optimum:
- 4 (assay at); Homo sapiens [Lukacs 2003]
- 5; Homo sapiens [Cho 1998]
- 5.2 (assay at); Homo sapiens [Calero 2003]
- 6.5-7; Homo sapiens [Verkruyse 1996]
- 7 (palmitoyl-H-Ras); Homo sapiens [Verkruyse 1996]
- 7.4; Homo sapiens [Hirano 2009]

Temperature optimum:
- 22 °C (assay at, room temperature); Homo sapiens [Lukacs 2003]

Stability:
- repeated freeze-thawing decreases activity; Bos taurus [Camp 1995]

Storage:
- -80°C, 50 mM Tris/HCl, pH 7.4, more than one year, stable; Homo sapiens [Hirano 2009]
- 4°C, stable for at least 3 weeks; Bos taurus [Camp 1995]

Crystal structure:
- purified recombinant enzyme with and without bound palmitate, sitting drop vapor diffusion method, 12 mg/ml enzyme in 20 mM HEPES, pH 7.0, plus 150 mM NaCl, plus reservoir solution, containing 55% PEG 400, 100 mM Bis-Tris, pH 6.5, in a ratio 3:2, equilibrated against a250fold excess, X-ray multiwave length anomalous diffraction phasing for structure determinationand analysis, 2.25 A resolution; Homo sapiens [Bellizzi 2000]
- purified recombinant PPT2 15 mg/ml, sitting drop vapour diffusion method, 4°C, with equal volume of precipitant solution conataining 2 M ammonium sulfate, 100 mM sodium cacodylate, pH 5.5-6.5, 8% methyl pentanediol, X-ray diffraction structure determination and analysis at 2.7 A resolution; Homo sapiens [Calero 2003]

Cloning:
- baculovirally expressed; Homo sapiens [Meng 1998]
- construction of a UAS:GFP-Ppt1 transgenic fly line. The pUAST:GFP-Ppt1 vector overexpressed using Act5C-Gal4; Drosophila sp. (in: flies) [Saja 2010]
- DNA sequence determination and analysis, enzyme is encoded in frame with a second gene coding for an indispensable dolichol pyrophosphatase, gene pdf1, strains bearing a deletion of the entire pdf1 open reading frame are nonviable, due to Dolpp1p deficiency, and are rescued by pdf1 expression plasmid, mutations only in the palmitoyl protein thioesterase 1 domain results in cells abnormally sensitive to sodium vanadate and elevated extracellular pH, the pdf1-deficient phenotype is complemented by the human PPT1 gene; Schizosaccharomyces pombe [Cho 2004]
- expressed in COS-1 cells; Homo sapiens [Hellsten 1996]
- expressed in COS-7 and HEK-293 cells; Homo sapiens [Segal-Salto 2016]
- expressed in Mus musculus; Homo sapiens [Shyng 2017]
- expression as glutathione S-transferase fusion protein in BHK and CHO cells, localization of the recombinant enzyme out side the lysosomes and endosomes; Mus musculus [Lehtovirta 2001]
- expression in endothelial cells; Bos taurus [Michel 1997]
- expression of enzyme carrying naturally occurring mutations in COS-1 cells; Homo sapiens [Salonen 2001]
- expression of the enzyme in Caco-2 cells, orientation to the basolateral side, also after endocytosis of the recombinant enzyme into Caco-2 cells; Homo sapiens [Lehtovirta 2001]
- expression of wild-type and enzymes with naturally occurring mutations in COS cells as His-tagged enzyme, and in Sf9 cells, the latter via baculovirus infection; Homo sapiens [Das 2001]
- expression of wild-type and mutant in COS-1 cells; Homo sapiens [Bellizzi 2000]
- fragment corresponding to the entire coding region of PPT1 amplified from pCMV5-hPPT1, and cloned into XhoI sites in the polylinker region of expression vector pMSXND1, overexpressed in CHO cells. PPT1 injected intravenously into PPT1-deficient mice; Homo sapiens [Lu 2010]
- gene ppt, DNA sequence determnation and analysis, identification of 8 natural mutations of different origins leading to enzyme deficiency; Homo sapiens [Salonen 2000]
- GST-fusion protein expressed in Escherichia coli BL21, expressed in HEK-293 cell; Homo sapiens [Hirano 2009]
- overexpressed in Drosophila melanogaster; Drosophila melanogaster [Saja 2010]
- overexpression of PPT2 in an insect-baculovirus expression system, secretion of the recombinant enzyme to the culture medium, expression of mutant PPT2 in COS cells, subcloning in Escherichia coli XL1-blue; Homo sapiens [Calero 2003]
- PPT1-deficient fibroblasts stably transfected with cDNA encoding PPT1; Homo sapiens [Tardy 2009]
- PPT1-KO mice are generated by gene targeting in ES cells; Mus musculus [Kim 2008]

Enzyme: EC 3.1.2.22: palmitoyl[protein] hydrolase.

References:
[Cho 1998] Cho, S.; Dawson, G. Enzymatic and molecular biological analysis of palmitoyl protein thioesterase deficiency in infantile neuronal ceroid lipofuscinosis (1998), J. Neurochem., 71, 323-329.
[Hellsten 1996] Hellsten, E.; Vesa, J.; Olkkonen, V.M.; Jalanko, A.; Peltonen, L. Human palmitoyl protein thioesterase: evidence for lysosomal targeting of the enzyme and disturbed cellular routing in infantile neuronal ceroid lipofuscinosis (1996), EMBO J., 15, 5240-5245.
[Vesa 1995] Vesa, J.; Hellsten, E.; Verkruyse, L.A.; Camp, L.A.; Rapola, J.; Santavuori, P.; Hofmann, S.L.; Peltonen, L. Mutations in the palmitoyl protein thioesterase gene causing infantile neuronal ceroid lipofuscinosis (1995), Nature, 376, 584-587.
[Schriner 1996] Schriner, J.E.; Yi, W.; Hofmann, S.L. cDNA and genomic cloning of human palmitoyl-protein thioesterase (PPT), the enzyme defective in infantile neuronal ceroid lipofuscinosis (1996), Genomics, 34, 317-4322.
[Verkruyse 1996] Verkruyse, L.A.; Hofmann, S.L. Lysosomal targeting of palmitoyl-protein thioesterase (1996), J. Biol. Chem., 271, 15831-15836.
[Camp 1995] Camp, L.A.; Hofmann, S.L. Assay and isolation of palmitoyl-protein thioesterase from bovine brain using palmitoylated H-Ras as substrate (1995), Methods Enzymol., 250, 336-347.
[Camp 1993] Camp, L.A.; Hofmann, S.L. Purification and properties of a palmitoyl-protein thioesterase that cleaves palmitate from H-Ras (1993), J. Biol. Chem., 268, 22566-22574.
[Slea 1996] Slea, D.E.; Sohar, I.; Lackland, H.; Majercak, J.; Lobel, P. Rat brain contains high levels of mannose-6-phosphorylated glycoproteins including enzymes and palmitoyl-protein thioesterase, an enzyme implicated in infantile neuronal lipofuscinosis (1996), J. Biol. Chem., 271, 19191-19198.
[Lu 1996] Lu, J.Y.; Verkruyse, L.A.; Hofmann, S.L. Lipid thioesters derived from acylated proteins accumulate in infantile neuronal ceroid lipofuscinosis: correction of the defect in lymphoblasts by recombinant palmitoyl-protein thioesterase (1996), Proc. Natl. Acad. Sci. USA, 93, 10046-10050.
[Michel 1997] Michel, J.B.; Michel, T. The role of palmitoyl-protein thioesterase in the palmitoylation of endothelial nitric oxide synthetase (1997), FEBS Lett., 405, 356-362.
[Meng 1998] Meng, L.; Sin, N.; Crews, C.M. The antiproliferative agent didemnin B uncompetitively inhibits palmitoyl protein thioesterase (1998), Biochemistry, 37, 10488-10492.
[Lu 2002] Lu, J.Y.; Verkruyse, L.A.; Hofmann, S.L. The effects of lysosomotropic agents on normal and INCL cells provide further evidence for the lysosomal nature of palmitoyl-protein thioesterase function (2002), Biochim. Biophys. Acta, 1583, 35-44.
[Lukacs 2003] Lukacs, Z.; Santavuori, P.; Keil, A.; Steinfeld, R.; Kohlschutter, A. Rapid and simple assay for the determination of tripeptidyl peptidase and palmitoyl protein thioesterase activities in dried blood spots (2003), Clin. Chem., 49, 509-512.
[Cho 2004] Cho, S.K.; Hofmann, S.L. pdf1, a palmitoyl protein thioesterase 1 ortholog in Schizosaccharomyces pombe: a yeast model of infantile Batten disease (2004), Eukaryot. Cell, 3, 302-310.
[Das 2001] Das, A.K.; Lu, J.Y.; Hofmann, S.L. Biochemical analysis of mutations in palmitoyl-protein thioesterase causing infantile and late-onset forms of neuronal ceroid lipofuscinosis (2001), Hum. Mol. Genet., 10, 1431-1439.
[Lehtovirta 2001] Lehtovirta, M.; Kyttala, A.; Eskelinen, E.L.; Hess, M.; Heinonen, O.; Jalanko, A. Palmitoyl protein thioesterase (PPT) localizes into synaptosomes and synaptic vesicles in neurons: implications for infantile neuronal ceroid lipofuscinosis (INCL) (2001), Hum. Mol. Genet., 10, 69-75.
[Waliany 2000] Waliany, S.; Das, A.K.; Gaben, A.; Wisniewski, K.E.; Hofmann, S.L. Identification of three novel mutations of the palmitoyl-protein thioesterase-1 (PPT1) gene in children with neuronal ceroid-lipofuscinosis (2000), Hum. Mutat., 15, 206-207.
[Salonen 2000] Salonen, T.; Jarvela, I.; Peltonen, L.; Jalanko, A. Detection of eight novel palmitoyl protein thioesterase (PPT) mutations underlying infantile neuronal ceroid lipofuscinosis (INCL;CLN1) (2000), Hum. Mutat., 15, 273-279.
[Calero 2003] Calero, G.; Gupta, P.; Nonato, M.C.; Tandel, S.; Biehl, E.R.; Hofmann, S.L.; Clardy, J. The crystal structure of palmitoyl protein thioesterase-2 (PPT2) reveals the basis for divergent substrate specificities of the two lysosomal thioesterases, PPT1 and PPT2 (2003), J. Biol. Chem., 278, 37957-37964.
[Ahtiainen 2003] Ahtiainen, L.; Van Diggelen, O.P.; Jalanko, A.; Kopra, O. Palmitoyl protein thioesterase 1 is targeted to the axons in neurons (2003), J. Comp. Neurol., 455, 368-377.
[Salonen 2001] Salonen, T.; Heinonen-Kopra, O.; Vesa, J.; Jalanko, A. Neuronal trafficking of palmitoyl protein thioesterase provides an excellent model to study the effects of different mutations which cause infantile neuronal ceroid lipofuscinocis (2001), Mol. Cell. Neurosci., 18, 131-140.
[Suopanki 1999a] Suopanki, J.; Tyynela, J.; Baumann, M.; Haltia, M. The expression of palmitoyl-protein thioesterase is developmentally regulated in neural tissues but not in nonneural tissues (1999), Mol. Genet. Metab., 66, 290-293.
[Suopanki 2002] Suopanki, J.; Lintunen, M.; Lahtinen, H.; Haltia, M.; Panula, P.; Baumann, M.; Tyynela, J. Status epilepticus induces changes in the expression and localization of endogenous palmitoyl-protein thioesterase 1 (2002), Neurobiol. Dis., 10, 247-257.
[Suopanki 1999b] Suopanki, J.; Tyynela, J.; Baumann, M.; Haltia, M. Palmitoyl-protein thioesterase, an enzyme implicated in neurodegeneration, is localized in neurons and is developmentally regulated in rat brain (1999), Neurosci. Lett., 265, 53-56.
[Bellizzi 2000] Bellizzi, J.J., 3rd; Widom, J.; Kemp, C.; Lu, J.Y.; Das, A.K.; Hofmann, S.L.; Clardy, J. The crystal structure of palmitoyl protein thioesterase 1 and the molecular basis of infantile neuronal ceroid lipofuscinosis (2000), Proc. Natl. Acad. Sci. USA, 97, 4573-4578.
[Kohan 2005] Kohan, R.; Noher de Halac, I.; Anzolini, V.T.; Cismondi, A.; Oller Ramirez, A.M.; Capra, A.P.; Dodelson de Kremer, R. Palmitoyl protein thioesterase 1 (PPT1) and tripeptidyl peptidase-I (TPP-I) are expressed in the human saliva. A reliable and non-invasive source for the diagnosis of infantile (CLN1) and late infantile (CLN2) neuronal ceroid lipofuscinoses (2005), Clin. Biochem., 38, 492-494.
[Lyly 2007] Lyly, A.; von Schantz, C.; Salonen, T.; Kopra, O.; Saarela, J.; Jauhiainen, M.; Kyttaelae, A.; Jalanko, A. Glycosylation, transport, and complex formation of palmitoyl protein thioesterase 1 (PPT1) - distinct characteristics in neurons (2007), BMC Cell Biol., 8, 22.
[Bannan 2008] Bannan, B.A.; Van Etten, J.; Kohler, J.A.; Tsoi, Y.; Hansen, N.M.; Sigmon, S.; Fowler, E.; Buff, H.; Williams, T.S.; Ault, J.G.; Glaser, R.L.; Korey, C.A. The Drosophila protein palmitoylome: Characterizing palmitoyl-thioesterases and DHHC palmitoyl-transferases (2008), Fly, 2, 198-214.
[Kim 2008] Kim, S.J.; Zhang, Z.; Sarkar, C.; Tsai, P.C.; Lee, Y.C.; Dye, L.; Mukherjee, A.B. Palmitoyl protein thioesterase-1 deficiency impairs synaptic vesicle recycling at nerve terminals, contributing to neuropathology in humans and mice (2008), J. Clin. Invest., 118, 3075-3086.
[Hirano 2009] Hirano, T.; Kishi, M.; Sugimoto, H.; Taguchi, R.; Obinata, H.; Ohshima, N.; Tatei, K.; Izumi, T. Thioesterase activity and subcellular localization of acylprotein thioesterase 1/lysophospholipase 1 (2009), Biochim. Biophys. Acta, 1791, 797-805.
[Tardy 2009] Tardy, C.; Sabourdy, F.; Garcia, V.; Jalanko, A.; Therville, N.; Levade, T.; Andrieu-Abadie, N. Palmitoyl protein thioesterase 1 modulates tumor necrosis factor alpha-induced apoptosis (2009), Biochim. Biophys. Acta, 1793, 1250-1258.
[Takano 2008] Takano, K.; Shimono, M.; Shiota, N.; Kato, A.; Tomioka, S.; Oka, A.; Ohno, K.; Sathou, H. Infantile neuronal ceroid lipofuscinosis: The first reported case in Japan diagnosed by palmitoyl-protein thioesterase enzyme activity deficiency (2008), Brain Dev., 30, 370-373.
[Macauley 2009] Macauley, S.L.; Wozniak, D.F.; Kielar, C.; Tan, Y.; Cooper, J.D.; Sands, M.S. Cerebellar pathology and motor deficits in the palmitoyl protein thioesterase 1-deficient mouse (2009), Exp. Neurol., 217, 124-135.
[Lu 2010] Lu, J.Y.; Hu, J.; Hofmann, S.L. Human recombinant palmitoyl-protein thioesterase-1 (PPT1) for preclinical evaluation of enzyme replacement therapy for infantile neuronal ceroid lipofuscinosis (2010), Mol. Genet. Metab., 99, 374-378.
[Saja 2010] Saja, S.; Buff, H.; Smith, A.C.; Williams, T.S.; Korey, C.A. Identifying cellular pathways modulated by Drosophila palmitoyl-protein thioesterase 1 function (2010), Neurobiol. Dis., 40, 135-145.
[Chu-LaGraff 2010] Chu-LaGraff, Q.; Blanchette, C.; OHern, P.; Denefrio, C. The Batten disease Palmitoyl Protein Thioesterase 1 gene regulates neural specification and axon connectivity during Drosophila embryonic development (2010), PLoS ONE, 5, e14402.
[Aby 2014] Aby, E.; Gumps, K.; Roth, A.; Sigmon, S.; Jenkins, S.E.; Kim, J.J.; Kramer, N.J.; Parfitt, K.D.; Korey, C.A. Mutations in palmitoyl-protein thioesterase 1 alter exocytosis and endocytosis at synapses in Drosophila larvae (2014), Fly, 7, 267-279.
[Liu 2014] Liu, Y.; Zhao, W.; Gu, G.; Lu, L.; Feng, J.; Guo, Q.; Ding, Z. Palmitoyl-protein thioesterase 1 (PPT1): an obesity-induced rat testicular marker of reduced fertility (2014), Mol. Reprod. Dev., 81, 55-65.
[Spinelli 2018] Spinelli, M.; Fusco, S.; Grassi, C. Nutrient-dependent changes of protein palmitoylation Impact on nuclear enzymes and regulation of gene expression (2018), Int. J. Mol. Sci., 19, E3820 .
[Scifo 2015] Scifo, E.; Szwajda, A.; Soliymani, R.; Pezzini, F.; Bianchi, M.; Dapkunas, A.; Debski, J.; Uusi-Rauva, K.; Dadlez, M.; Gingras, A.C.; Tyynelae, J.; Simonati, A.; Jalanko, A.; Baumann, M.H.; Lalowski, M. Proteomic analysis of the palmitoyl protein thioesterase 1 interactome in SH-SY5Y human neuroblastoma cells (2015), J. Proteomics, 123, 42-53 .
[Shyng 2017] Shyng, C.; Macauley, S.L.; Dearborn, J.T.; Sands, M.S. Widespread expression of a membrane-tethered version of the soluble lysosomal enzyme palmitoyl protein thioesterase-1 (2017), JIMD Rep., 36, 85-92 .
[Meyer 2017] Meyer, M.; Kovacs, A.D.; Pearce, D.A. Decreased sensitivity of palmitoyl protein thioesterase 1-deficient neurons to chemical anoxia (2017), Metab. Brain Dis., 32, 275-279 .
[Dearborn 2016] Dearborn, J.T.; Ramachandran, S.; Shyng, C.; Lu, J.Y.; Thornton, J.; Hofmann, S.L.; Sands, M.S. Histochemical localization of palmitoyl protein thioesterase-1 activity (2016), Mol. Genet. Metab., 117, 210-216 .
[Segal-Salto 2016] Segal-Salto, M.; Sapir, T.; Reiner, O. Reversible cysteine acylation regulates the activity of human Palmitoyl-Protein Thioesterase 1 (PPT1) (2016), PLoS ONE, 11, e0146466 .